Relations of Homo sapiens SESN3 in Comparative Toxicogenomics Database, through Pathway Commons
Pathway Commons computed the links between genes from records about chemicals. Many just mean that two genes share a chemical or a treatment in the cited papers.

SESN3 has its expression controlled by NOG [PMID 27188386]; PPARA [PMID 19710929]; TGFB1 [PMID 30165855].
SESN3 is affected by (+)-catechin [PMID 24763279]; (-)-epigallocatechin 3-gallate [PMID 35701726]; 17beta-estradiol [PMID 20660070, 30165855, 31614463]; 2,3,7,8-tetrachlorodibenzodioxine [PMID 20106945, 21570461, 21632981, 22298810, 33387578, 34747641]; 8-Br-cAMP [PMID 20147733]; Copper [PMID 30911355]; FREE Fe [PMID 20368581]; Iron [PMID 20368581]; Licochalcone B [PMID 33647349]; N(alpha)-methyl-L-tryptophan [PMID 31054353]; aflatoxin B1 [PMID 20106945, 27153756]; all-trans-retinoic acid [PMID 33167477]; belinostat [PMID 26272509]; birabresib [PMID 27388964, 35486664]; bisphenol A [PMID 29097150, 29275510, 31601247]; cadmium atom [PMID 21120746]; capsaicin [PMID 36044967]; chelator [PMID 30911355]; cisplatin [PMID 27594783]; cyclosporin A [PMID 20106945, 21632981, 27989131]; cytarabine [PMID 33770205]; diethylstilbestrol [PMID 36621641]; dorsomorphin [PMID 27188386]; doxorubicin [PMID 29803840]; fulvestrant [PMID 31601247].
SESN3 is affected by geldanamycin [PMID 26705709]; hydrogen peroxide [PMID 29274434]; hydroquinone [PMID 31256213]; methotrexate [PMID 24449571]; methylmercury chloride [PMID 26272509, 28001369]; mifepristone [PMID 17584828]; paracetamol [PMID 17562736, 21420995, 25458485, 26690555, 33387578]; perfluorononanoic acid [PMID 32588087]; pirinixic acid [PMID 19710929]; progesterone [PMID 20660070]; propanal [PMID 26079696]; quercetin [PMID 21632981]; resorcinol [PMID 22623647]; saponin [PMID 29274434]; sodium arsenite [PMID 34032870]; sunitinib [PMID 31533062]; temozolomide [PMID 31758290]; trichostatin A [PMID 26272509, 28542535]; urethane [PMID 28818685]; valproic acid [PMID 15901671, 21427059, 23179753, 25716160, 26272509, 27188386]; vorinostat [PMID 27188386, 33770205]; zinc sulfate [PMID 16330358].